Caption: (A) Types and effect of radiation according to linear energy transfer (LET): Low-LET radiation produces sparse ionization along its track, homogeneously within a cell. High-LET radiation causes dense ionization along its track. Mixed beam— both effects observed within a single cell (, , , ). (B) Radiation-induced DNA damage: DSBs induced by low-LET radiation are repaired by non-homologous end-joining pathway (NHEJ) alone or NHEJ and homologous recombination (HR). Mechanisms of repair of complex DSBs induced by high-LET radiation are not fully determined (). Created with BioRender.com.
Paper: Molecular Mechanisms of Specific Cellular DNA Damage Response and Repair Induced by the Mixed Radiation Field During Boron Neutron Capture Therapy. Kamila Maliszewska-Olejniczak, et al. Front Oncol. 2021;11:676575. PMC8170402, F1
Pathway figure: Molecular Mechanisms of Specific Cellular DNA Damage Response and Repair Induced by the Mixed Radiation Field During Boron Neutron Capture Therapy
